Relations of Homo sapiens DAZAP1 in PhosphoSitePlus, through Pathway Commons

DAZAP1 has its phosphorylation controlled by MAPK1 [PMID 16848763].